Pathway: tRNA-queuosine biosynthesis
Organism: Rhizobium meliloti (strain 1021) (Ensifer meliloti) (Sinorhizobium meliloti)

Class: tRNA modification

Member: S-adenosylmethionine:tRNA ribosyltransferase-isomerase, gene queA (R01585), UniProt Q92PY5, EC 2.4.99.17
  7-aminomethyl-7-carbaguanosine(34) in tRNA + S-adenosyl-L-methionine = epoxyqueuosine(34) in tRNA + adenine + L-methionine + 2 H(+) [RHEA:32155]
  Location: Cytoplasm
  Evidence for the pathway: by sequence model
Member: NADPH-dependent 7-cyano-7-deazaguanine reductase, gene queF (R02385), UniProt Q92N45, EC 1.7.1.13
  7-aminomethyl-7-carbaguanine + 2 NADP(+) = 7-cyano-7-carbaguanine + 2 NADPH + 3 H(+) [RHEA:13409]
  Location: Cytoplasm
  Evidence for the pathway: by sequence model
Member: Queuine tRNA-ribosyltransferase, gene tgt (R01586), UniProt Q92PY4, EC 2.4.2.29
  7-aminomethyl-7-carbaguanine + guanosine(34) in tRNA = 7-aminomethyl-7-carbaguanosine(34) in tRNA + guanine [RHEA:24104]
  Evidence for the pathway: by sequence model
